# 2-amino-4-deoxychorismate dehydrogenase
EC 1.3.8.16
Class: Oxidoreductases > Acting on the CH-CH group of donors > With a flavin as acceptor
Systematic name: (2S)-2-amino-4-deoxychorismate:FMN oxidoreductase
Also called: ADIC dehydrogenase; 2-amino-2-deoxyisochorismate dehydrogenase; SgcG

[Reaction]
  (2S)-2-amino-4-deoxychorismate + FMN = 3-(1-carboxyvinyloxy)anthranilate + FMNH2

[Reactions in KEGG]
  2-Amino-2-deoxyisochorismate + FMN <=> 3-(1-Carboxyvinyloxy)anthranilate + Reduced FMN (R09559)

[Substrates]
  (2S)-2-amino-4-deoxychorismate; FMN

[Products]
  3-(1-carboxyvinyloxy)anthranilate; FMNH2

[Pathways]
  Biosynthesis of enediyne antibiotics (map01059)
  Metabolic pathways (map01100)
  Biosynthesis of secondary metabolites (map01110)

[Comment]
  The sequential action of EC 2.6.1.86, 2-amino-4-deoxychorismate synthase and this enzyme leads to the formation of the benzoxazolinate moiety of the enediyne antitumour antibiotic C-1027 [1,2].

[Orthologs]
  2-amino-4-deoxychorismate dehydrogenase (sgcG, K20156)

[History]
  EC 1.3.8.16 created 2008 as 1.3.99.24, transferred 2020 to EC 1.3.8.16.

[References]
  Van Lanen SG et al. Biosynthesis of the enediyne antitumor antibiotic C-1027 involves a new branching point in chorismate metabolism. Proc Natl Acad Sci U S A 105:494-9 (2008) PMID:18182490
  Yu L et al. The benzoxazolinate of C-1027 confers intercalative DNA binding. J Am Chem Soc 117:8877-8878 (1995)
